Acquired resistance mechanisms to CDK4/6 targeting
Arrested developments: CDK4/6 inhibitor resistance and alterations in the tumor immune microenvironment. Jessica L.F. Teh, et al. Clin Cancer Res. ;25(3):921-927. PMC6359975, F2

Multiple resistance mechanisms have been identified and validated in human patient samples. These include two separate NRAS mutations (Q61H/L) identified in a mutant BRAF melanoma patient and a PI3KCA E545K mutation found in a mutant NRAS melanoma patient. PDK1 expression was also increased in post-palbociclib treated breast cancer patient samples compared to naïve tumors. In a mouse xenograft model, NRAS amplification mediated MEK inhibitor plus CDK4/6 inhibitor resistance. Together, these resistance mechanisms led to upregulation of mTOR-S6 pathway and provided a therapeutic window for mTOR/S6K targeting. In pre-clinical studies, other alterations were identified within cell cycle components, such as CDK6 and cyclin E amplification. Next generation CDK inhibitors are currently in development to concurrently target CDK2 to combat resistance.

Candidate Homo sapiens genes, from OCR of the figure and alias matching: PDK1, BRAF, CDK4, CDK2, RPS6, MDM2, BAD
Candidate Mus musculus genes, from OCR of the figure and alias matching: ras, Pdk1, Rictor, Braf, Cdk4, Cdk2, Rps6, Mdm2, Bad
